One subsystem of iAF1260, a genome-scale metabolic model of Escherichia coli str. K-12 substr. MG1655: 3 reactions and 2 genes.

1. ATP maintenance requirement, EC 3.6.1.5, 3.6.3.34, 3.6.3.20, 3.6.3.53, 3.6.3.8, 3.6.3.32, 3.6.4.12, 3.6.3.48, 3.6.3.40, 3.6.3.9, 3.6.3.23, 3.6.3.22, 3.6.3.54, 3.6.3.1, 3.6.1.8, 3.6.3.29, 3.6.3.17, 3.6.3.50, 3.6.3.39, 3.6.3.19, 3.6.3.4, 3.6.3.35, 3.6.3.16, 3.6.4.4, 3.6.3.37, 3.6.4.8, 3.6.3.31, 3.6.3.6, 3.6.4.5, 3.6.3.52, 3.6.3.2, 3.6.3.14, 3.6.3.51, 3.6.3.25, 3.6.3.38, 3.6.3.33, 3.6.3.43, 3.6.4.10, 3.6.4.13, 3.6.3.3, 3.6.3.10, 3.6.3.24, 3.6.3.44, 3.6.3.15, 3.6.3.5, 3.6.1.3, 3.6.1.15, 3.6.4.2, 3.6.4.3, 3.6.3.42, 3.6.3.11, 3.6.3.28, 3.6.3.30, 3.6.4.1, 3.6.4.11, 3.6.3.47, 3.6.4.6, 3.6.3.36, 3.6.3.21, 3.6.3.12, 3.6.3.18, 3.6.3.26, 3.6.3.27, 3.6.3.7, 3.6.4.9, 3.6.4.7, 3.6.3.46, 3.6.3.41, 3.6.3.49
   ATP + H2O → ADP + H+ + Phosphate  (cytosol)

2. E. coli biomass objective function (iAF1260) - core - with 59.81 GAM estimate
   0.000223 10-Formyltetrahydrofolate [cytosol] + 0.000223 2-Octaprenyl-6-hydroxyphenol [cytosol] + 0.5137 L-Alanine [cytosol] + 0.000223 S-Adenosyl-L-methionine [cytosol] + 0.2958 L-Arginine [cytosol] + 0.2411 L-Asparagine [cytosol] + 0.2411 L-Aspartate [cytosol] + 59.984 ATP [cytosol] + 0.004737 Calcium [cytosol] + 0.004737 Chloride [cytosol] + 0.000576 CoA [cytosol] + 0.003158 Co2+ [cytosol] + 0.1335 CTP [cytosol] + 0.003158 Copper [cytosol] + 0.09158 L-Cysteine [cytosol] + 0.02617 DATP [cytosol] + 0.02702 DCTP [cytosol] + 0.02702 DGTP [cytosol] + 0.02617 DTTP [cytosol] + 0.000223 FAD [cytosol] + 0.007106 Fe2+ [cytosol] + 0.007106 Iron (Fe3+) [cytosol] + 0.2632 L-Glutamine [cytosol] + 0.2632 L-Glutamate [cytosol] + 0.6126 Glycine [cytosol] + 0.2151 GTP [cytosol] + 54.462 H2O [cytosol] + 0.09474 L-Histidine [cytosol] + 0.2905 L-Isoleucine [cytosol] + 0.1776 Potassium [cytosol] + 0.01945 KDO(2)-lipid IV(A) [extracellular space] + 0.4505 L-Leucine [cytosol] + 0.3432 L-Lysine [cytosol] + 0.1537 L-Methionine [cytosol] + 0.007895 Magnesium [cytosol] + 0.000223 5,10-Methylenetetrahydrofolate [cytosol] + 0.003158 Manganese [cytosol] + 0.003158 Molybdate [cytosol] + 0.01389 Two disacharide linked murein units, pentapeptide crosslinked tetrapeptide (A2pm->D-ala) (middle of chain) [periplasm] + 0.001831 NAD+ [cytosol] + 0.000447 NADP+ [cytosol] + 0.011843 Ammonium [cytosol] + 0.02233 Phosphatidylethanolamine (dihexadecanoyl, n-C16:0) [cytosol] + 0.04148 Phosphatidylethanolamine (dihexadecanoyl, n-C16:0) [periplasm] + 0.02632 Phosphatidylethanolamine (dihexadec-9enoyl, n-C16:1) [cytosol] + 0.04889 Phosphatidylethanolamine (dihexadec-9enoyl, n-C16:1) [periplasm] + 0.1759 L-Phenylalanine [cytosol] + 0.000223 Protoheme [cytosol] + 0.2211 L-Proline [cytosol] + 0.000223 Pyridoxal 5'-phosphate [cytosol] + 0.000223 Riboflavin [cytosol] + 0.2158 L-Serine [cytosol] + 0.000223 Siroheme [cytosol] + 0.003948 Sulfate [cytosol] + 0.000223 5,6,7,8-Tetrahydrofolate [cytosol] + 0.000223 Thiamine diphosphate [cytosol] + 0.2537 L-Threonine [cytosol] + 0.05684 L-Tryptophan [cytosol] + 0.1379 L-Tyrosine [cytosol] + 5.5e-05 Undecaprenyl diphosphate [cytosol] + 0.1441 UTP [cytosol] + 0.4232 L-Valine [cytosol] + 0.003158 Zinc [cytosol] → 59.81 ADP [cytosol] + 59.81 H+ [cytosol] + 59.806 Phosphate [cytosol] + 0.7739 Diphosphate [cytosol]

3. Nucleoside-triphosphatase (ATP), EC 3.6.1.5, 3.6.3.34, 3.6.3.20, 3.6.3.53, 3.6.3.8, 3.6.3.32, 3.6.4.12, 3.6.3.48, 3.6.3.40, 3.6.3.9, 3.6.3.23, 3.6.3.22, 3.6.3.54, 3.6.3.1, 3.6.1.8, 3.6.3.29, 3.6.3.17, 3.6.3.50, 3.6.3.39, 3.6.3.19, 3.6.3.4, 3.6.3.35, 3.6.3.16, 3.6.4.4, 3.6.3.37, 3.6.4.8, 3.6.3.31, 3.6.3.6, 3.6.4.5, 3.6.3.52, 3.6.3.2, 3.6.3.14, 3.6.3.51, 3.6.3.25, 3.6.3.38, 3.6.3.33, 3.6.3.43, 3.6.4.10, 3.6.4.13, 3.6.3.3, 3.6.3.10, 3.6.3.24, 3.6.3.44, 3.6.3.15, 3.6.3.5, 3.6.1.3, 3.6.1.15, 3.6.4.2, 3.6.4.3, 3.6.3.42, 3.6.3.11, 3.6.3.28, 3.6.3.30, 3.6.4.1, 3.6.4.11, 3.6.3.47, 3.6.4.6, 3.6.3.36, 3.6.3.21, 3.6.3.12, 3.6.3.18, 3.6.3.26, 3.6.3.27, 3.6.3.7, 3.6.4.9, 3.6.4.7, 3.6.3.46, 3.6.3.41, 3.6.3.49
   ATP + H2O → ADP + H+ + Phosphate  (cytosol)
   Genes: rsgA [b4161] or hscC [b0650]

Subsystem: Biomass and maintenance functions